Curated chemical-gene interactions, Comparative Toxicogenomics Database (part 1 of 2)
Organism: Rattus norvegicus

The compound results in increased expression of mRNA:
- Bdnf, Creb1, Ntrk2 (PMID 35917217)
- Ache, Prima1 (PMID 18514641)
- Cga, Fshb (PMID 8404651)
- Nmu, Zfp36l1 (PMID 23423171)
- Crem (PMID 12791704)
- Cyp19a1 (PMID 37551828)
- Cyp1b1 (PMID 7588239)
- Dio2 (PMID 18420745)
- Fosb (PMID 17324382)
- Grin2b (PMID 20067577)
- Hmox1 (PMID 15179140)
- Iapp (PMID 9142872)
- Lpl (PMID 9032464)
- Ngf (PMID 2853697)
- Pck1 (PMID 25851902)
- Penk (PMID 11113530)
- Ptgs2 (PMID 21251947)
- Runx2 (PMID 20197312)
- Slc5a5 (PMID 16954431)
- Star (PMID 16254025)
- Th (PMID 18992715)

The compound results in increased expression of protein:
- Fos, Fosb, Jun, Junb, Jund (PMID 11113530)
- Cebpa, Timp2 (PMID 21832167)
- Cyp11a1, Cyp19a1 (PMID 22948218)
- Dbh, Th (PMID 14550852)
- Fshb, Lhb (PMID 8404651)
- Crem (PMID 8810303)
- Cyp1b1 (PMID 7588239)
- Grin2b (PMID 20067577)
- Hmox1 (PMID 16439612)
- Ntf3 (PMID 19854260)
- Prl (PMID 1322274)
- Slc5a5 (PMID 16954431)

The compound results in increased activity of protein:
- Mapk1, Mapk3 (PMID 11093795)
- Rap1a, Rap1b (PMID 10908723)
- Ache (PMID 18514641)
- Aoc1 (PMID 2860926)
- Casp1 (PMID 21832250)
- Cftr (PMID 12519745)
- Nr1i2 (PMID 27732639)
- Th (PMID 9288946)

The compound results in increased phosphorylation of protein:
- Mapk1, Mapk3 (PMID 15385614)
- Cask (PMID 20067577)
- Creb1 (PMID 10908723)
- Grin1 (PMID 14622123)

The compound results in increased secretion of protein:
- Gast (PMID 19208342)
- Gcg (PMID 15919803)
- Ins1 (PMID 12153439)

The compound results in increased activity of mRNA:
- Casp1, Txnip (PMID 21832250)

The compound affects the splicing of exon:
- Runx1, Snap25 (PMID 22684629)

The compound results in increased activity of protein alternative form:
- Ache (PMID 18514641)

The compound results in increased expression of protein modified form:
- Creb1 (PMID 27590029)

The compound results in increased expression of mRNA alternative form:
- Crem (PMID 8810303)

The compound results in decreased expression of mRNA:
- Fgf5 (PMID 11598998)

The compound results in increased expression of:
- Gabra1 (PMID 9147380)

The compound results in decreased expression of:
- Gabra6 (PMID 9147380)

The compound affects the localization of protein:
- Lipe (PMID 11160373)

The compound affects the expression of mRNA:
- Testin (PMID 11090432)

Interactions in context:
- the compound inhibits the reaction [Carbon Tetrachloride results in increased expression of ACTA2 protein] (PMID 27590029)
- the compound inhibits the reaction [Carbon Tetrachloride results in decreased expression of ALB protein] (PMID 27590029)
- the compound inhibits the reaction [Caffeine results in decreased expression of BDNF mRNA] (PMID 35917217)
- the compound inhibits the reaction [Caffeine results in decreased expression of BDNF protein] (PMID 35917217)
- Mibefradil inhibits the reaction [[the compound co-treated with 1-Methyl-3-isobutylxanthine] results in increased activity of CACNA1G protein] (PMID 17110049)
- Nickel inhibits the reaction [[the compound co-treated with 1-Methyl-3-isobutylxanthine] results in increased activity of CACNA1G protein] (PMID 17110049)
- Mibefradil inhibits the reaction [[the compound co-treated with 1-Methyl-3-isobutylxanthine] results in increased activity of CACNA1H protein] (PMID 17110049)
- Nickel inhibits the reaction [[the compound co-treated with 1-Methyl-3-isobutylxanthine] results in increased activity of CACNA1H protein] (PMID 17110049)
- Mibefradil inhibits the reaction [[the compound co-treated with 1-Methyl-3-isobutylxanthine] results in increased activity of CACNA1I protein] (PMID 17110049)
- Nickel inhibits the reaction [[the compound co-treated with 1-Methyl-3-isobutylxanthine] results in increased activity of CACNA1I protein] (PMID 17110049)
- the compound promotes the reaction [CASK protein modified form binds to TBR1 protein] (PMID 20067577)
- N-(2-(4-bromocinnamylamino)ethyl)-5-isoquinolinesulfonamide inhibits the reaction [the compound results in increased phosphorylation of CASK protein] (PMID 20067577)
- the compound inhibits the reaction [Puromycin Aminonucleoside results in increased activity of CASP3 protein] (PMID 16396944)
- the compound inhibits the reaction [mancozeb results in decreased activity of CAT protein] (PMID 29283200)
- the compound inhibits the reaction [mono-(2-ethylhexyl)phthalate results in decreased expression of CEBPA protein] (PMID 21832167)
- [Atrazine co-treated with the compound] results in increased expression of CEBPB protein (PMID 25253736)
- AICA ribonucleotide inhibits the reaction [the compound results in increased activity of CFTR protein] (PMID 12519745)
- [the compound co-treated with Genistein] results in increased activity of CFTR protein (PMID 17596272)
- [the compound co-treated with CGB3 protein] results in increased chemical synthesis of Cyclic AMP (PMID 2153673)
- [the compound co-treated with CGB3 protein] results in increased chemical synthesis of Testosterone (PMID 2153673)
- CRH protein inhibits the reaction [[the compound co-treated with CGB3 protein] results in increased chemical synthesis of Cyclic AMP] (PMID 2153673)
- CRH protein inhibits the reaction [[the compound co-treated with CGB3 protein] results in increased chemical synthesis of Testosterone] (PMID 2153673)
- Tetradecanoylphorbol Acetate inhibits the reaction [[the compound co-treated with CGB3 protein] results in increased chemical synthesis of Cyclic AMP] (PMID 2153673)
- Tetradecanoylphorbol Acetate inhibits the reaction [[the compound co-treated with CGB3 protein] results in increased chemical synthesis of Testosterone] (PMID 2153673)
- 3-(3-chloro-4-hydroxyphenylamino)-4-(4-nitrophenyl)-1H-pyrrole-2,5-dione inhibits the reaction [Resveratrol inhibits the reaction [the compound results in increased phosphorylation of CREB1 protein]] (PMID 23292070)
- the compound inhibits the reaction [Caffeine results in decreased expression of CREB1 mRNA] (PMID 35917217)
- the compound inhibits the reaction [Carbon Tetrachloride results in decreased expression of CREB1 protein modified form] (PMID 27590029)
- the compound promotes the reaction [CREB1 protein binds to POU1F1 promoter] (PMID 23292070)
- N-(2-(4-bromocinnamylamino)ethyl)-5-isoquinolinesulfonamide inhibits the reaction [the compound results in increased phosphorylation of CREB1 protein] (PMID 10908723, 17680988, 18004999)
- Okadaic Acid inhibits the reaction [Resveratrol inhibits the reaction [the compound results in increased phosphorylation of CREB1 protein]] (PMID 23292070)
- Resveratrol inhibits the reaction [the compound promotes the reaction [CREB1 protein binds to POU1F1 promoter]] (PMID 23292070)
- Resveratrol inhibits the reaction [the compound results in increased phosphorylation of CREB1 protein] (PMID 23292070)
- SIRT1 mutant form inhibits the reaction [Resveratrol inhibits the reaction [the compound results in increased phosphorylation of CREB1 protein]] (PMID 23292070)
- SIRT1 protein inhibits the reaction [the compound results in increased phosphorylation of CREB1 protein] (PMID 23292070)
- SIRT1 protein mutant form inhibits the reaction [the compound results in increased phosphorylation of CREB1 protein] (PMID 23292070)
- CRH protein inhibits the reaction [the compound results in increased chemical synthesis of Cyclic AMP] (PMID 2153673)
- CRH protein inhibits the reaction [the compound results in increased chemical synthesis of Testosterone] (PMID 2153673)
- the compound inhibits the reaction [arsenite results in increased expression of CRYAB protein] (PMID 8769853)
- [Atrazine co-treated with the compound] results in increased expression of CYP11A1 mRNA (PMID 25253736)
- RARRES2 protein inhibits the reaction [the compound results in increased expression of CYP11A1 protein] (PMID 22948218)
- RARRES2 protein inhibits the reaction [the compound results in increased expression of CYP19A1 protein] (PMID 22948218)
- the compound inhibits the reaction [Lipopolysaccharides results in decreased activity of CYP1A1 protein] (PMID 15710352)
- the compound inhibits the reaction [Lipopolysaccharides results in decreased activity of CYP1A2 protein] (PMID 15710352)
- the compound inhibits the reaction [Atrazine results in decreased expression of DBH protein] (PMID 14550852)
- the compound inhibits the reaction [Simazine results in decreased expression of DBH protein] (PMID 14550852)
- Buthionine Sulfoximine inhibits the reaction [the compound results in increased activity of DIO2 protein] (PMID 18420745)
- Hydrogen Peroxide inhibits the reaction [the compound results in increased activity of DIO2 protein] (PMID 18420745)
- Hydrogen Peroxide inhibits the reaction [the compound results in increased expression of DIO2 mRNA] (PMID 18420745)
- Sodium Selenite inhibits the reaction [Hydrogen Peroxide inhibits the reaction [the compound results in increased activity of DIO2 protein]] (PMID 18420745)
- U 0126 inhibits the reaction [Hydrogen Peroxide inhibits the reaction [the compound results in increased activity of DIO2 protein]] (PMID 18420745)
- U 0126 inhibits the reaction [Hydrogen Peroxide inhibits the reaction [the compound results in increased expression of DIO2 mRNA]] (PMID 18420745)
- the compound promotes the reaction [Hydrogen Peroxide results in increased expression of DIO3 mRNA] (PMID 18420745)
- Dexamethasone inhibits the reaction [the compound results in increased expression of FOS protein] (PMID 11113530)
- [Dexamethasone co-treated with the compound] results in increased expression of G6PC1 mRNA (PMID 18972406)
- 2',5'-dideoxyadenosine inhibits the reaction [the compound results in increased secretion of GAST protein] (PMID 19208342)
- the compound promotes the reaction [Pyruvic Acid results in increased secretion of GCG protein] (PMID 15919803)
- GH1 protein promotes the reaction [the compound results in increased metabolism of Lipids] (PMID 14981226)
- the compound inhibits the reaction [Carbon Tetrachloride results in increased expression of GLI2 mRNA] (PMID 27590029)
- N-(2-(4-bromocinnamylamino)ethyl)-5-isoquinolinesulfonamide inhibits the reaction [the compound results in increased phosphorylation of GRIN1 protein] (PMID 14622123)
- N-(2-(4-bromocinnamylamino)ethyl)-5-isoquinolinesulfonamide inhibits the reaction [the compound results in increased expression of GRIN2B protein] (PMID 20067577)
- the compound results in increased phosphorylation of and results in decreased activity of GSK3B protein (PMID 15950778)
- N-(2-(4-bromocinnamylamino)ethyl)-5-isoquinolinesulfonamide inhibits the reaction [the compound results in increased expression of HMOX1 protein] (PMID 16439612)
- HNRNPA1 mutant form inhibits the reaction [the compound affects the splicing of RUNX1 exon] (PMID 22684629)
- HNRNPA1 mutant form inhibits the reaction [the compound affects the splicing of SNAP25 exon] (PMID 22684629)
- the compound promotes the reaction [HNRNPK protein binds to SNAP25 exon] (PMID 22684629)
- ciproxifan inhibits the reaction [[imetit results in increased activity of HRH3 protein] inhibits the reaction [the compound results in increased abundance of Cyclic AMP]] (PMID 21276809)
- [imetit results in increased activity of HRH3 protein] inhibits the reaction [the compound results in increased abundance of Cyclic AMP] (PMID 21276809)
- Pertussis Toxin inhibits the reaction [[imetit results in increased activity of HRH3 protein] inhibits the reaction [the compound results in increased abundance of Cyclic AMP]] (PMID 21276809)
- thioperamide inhibits the reaction [[imetit results in increased activity of HRH3 protein] inhibits the reaction [the compound results in increased abundance of Cyclic AMP]] (PMID 21276809)
- the compound inhibits the reaction [N-(piperidin-1-yl)-1-(2,4-dichlorophenyl)-1,4-dihydro-6-methylindeno(1,2-c)pyrazole-3-carboxamide results in increased expression of HTR2A mRNA] (PMID 22791651)
- the compound inhibits the reaction [Carbon Tetrachloride results in increased expression of IL1B protein] (PMID 27590029)
- the compound inhibits the reaction [Lipopolysaccharides results in increased secretion of IL6 protein] (PMID 21803157)
- 1-Methyl-3-isobutylxanthine promotes the reaction [the compound results in increased secretion of INS1 protein] (PMID 12153439)
- Budesonide inhibits the reaction [the compound promotes the reaction [Glucose results in increased secretion of INS1 protein]] (PMID 25851902)
- the compound promotes the reaction [Glucose results in increased secretion of INS1 protein] (PMID 10221768, 25851902)
- Dexamethasone inhibits the reaction [the compound promotes the reaction [Glucose results in increased secretion of INS1 protein]] (PMID 25851902)
- Fluticasone inhibits the reaction [the compound promotes the reaction [Glucose results in increased secretion of INS1 protein]] (PMID 25851902)
- Hydrocortisone inhibits the reaction [the compound promotes the reaction [Glucose results in increased secretion of INS1 protein]] (PMID 25851902)
- Melatonin inhibits the reaction [the compound results in increased secretion of INS1 protein] (PMID 12153439)
- Probenecid promotes the reaction [the compound results in increased secretion of INS1 protein] (PMID 12153439)
- ITGA1 protein affects the susceptibility to the compound (PMID 15836982)
- ITGA3 protein affects the susceptibility to the compound (PMID 15836982)
- ITGB1 protein affects the susceptibility to the compound (PMID 15836982)
- 1-Methyl-3-isobutylxanthine promotes the reaction [the compound inhibits the reaction [Testosterone results in increased phosphorylation of MAPK1 protein]] (PMID 21177760)
- [the compound co-treated with Rolipram co-treated with Picrotoxin] results in increased phosphorylation of MAPK1 protein (PMID 35137321)
- the compound inhibits the reaction [Testosterone results in increased phosphorylation of MAPK1 protein] (PMID 21177760)
- the compound promotes the reaction [1-Methyl-3-isobutylxanthine inhibits the reaction [Testosterone results in increased phosphorylation of MAPK1 protein]] (PMID 21177760)
- the compound promotes the reaction [Tetradecanoylphorbol Acetate results in increased phosphorylation of MAPK1 protein] (PMID 15385614)
- Dieldrin promotes the reaction [[the compound co-treated with Rolipram co-treated with Picrotoxin] results in increased phosphorylation of MAPK1 protein] (PMID 35137321)
- N-(2-(4-bromocinnamylamino)ethyl)-5-isoquinolinesulfonamide inhibits the reaction [the compound promotes the reaction [1-Methyl-3-isobutylxanthine inhibits the reaction [Testosterone results in increased phosphorylation of MAPK1 protein]]] (PMID 21177760)
- N-(2-(4-bromocinnamylamino)ethyl)-5-isoquinolinesulfonamide inhibits the reaction [the compound results in increased phosphorylation of MAPK1 protein] (PMID 18004999)
- Propranolol inhibits the reaction [the compound results in increased activity of MAPK1 protein] (PMID 11093795)
- Tetradecanoylphorbol Acetate promotes the reaction [the compound results in increased phosphorylation of MAPK1 protein] (PMID 15385614)
- 1-Methyl-3-isobutylxanthine promotes the reaction [the compound inhibits the reaction [Testosterone results in increased phosphorylation of MAPK3 protein]] (PMID 21177760)
- [the compound co-treated with Rolipram co-treated with Picrotoxin] results in increased phosphorylation of MAPK3 protein (PMID 35137321)
- the compound inhibits the reaction [Testosterone results in increased phosphorylation of MAPK3 protein] (PMID 21177760)
- the compound promotes the reaction [1-Methyl-3-isobutylxanthine inhibits the reaction [Testosterone results in increased phosphorylation of MAPK3 protein]] (PMID 21177760)
- Dieldrin promotes the reaction [[the compound co-treated with Rolipram co-treated with Picrotoxin] results in increased phosphorylation of MAPK3 protein] (PMID 35137321)
- N-(2-(4-bromocinnamylamino)ethyl)-5-isoquinolinesulfonamide inhibits the reaction [the compound promotes the reaction [1-Methyl-3-isobutylxanthine inhibits the reaction [Testosterone results in increased phosphorylation of MAPK3 protein]]] (PMID 21177760)
- N-(2-(4-bromocinnamylamino)ethyl)-5-isoquinolinesulfonamide inhibits the reaction [the compound results in increased phosphorylation of MAPK3 protein] (PMID 18004999)
- Propranolol inhibits the reaction [the compound results in increased activity of MAPK3 protein] (PMID 11093795)
- the compound inhibits the reaction [Dinoprostone results in increased expression of MYH7 protein] (PMID 18851973)
- the compound inhibits the reaction [Phenylephrine results in increased expression of MYH7 mRNA] (PMID 18851973)
- [the compound results in increased abundance of Cyclic AMP] which results in increased expression of NGF mRNA (PMID 2174743)
- the compound inhibits the reaction [Dinoprostone results in increased expression of NPPA protein] (PMID 18851973)
- the compound inhibits the reaction [Phenylephrine results in increased expression of NPPA mRNA] (PMID 11470465, 18851973)
- Dexamethasone promotes the reaction [the compound results in increased expression of PCK1 mRNA] (PMID 25851902)
- Cycloheximide promotes the reaction [the compound results in increased expression of PENK mRNA] (PMID 11113530)
- Dexamethasone promotes the reaction [the compound results in increased expression of PENK mRNA] (PMID 11113530)
- the compound inhibits the reaction [Octreotide results in decreased secretion of PRL protein] (PMID 1322274)
- Octreotide inhibits the reaction [the compound results in increased expression of PRL protein] (PMID 1322274)
- the compound inhibits the reaction [Carbon Tetrachloride results in increased expression of PTCH1 mRNA] (PMID 27590029)
- bifenthrin inhibits the reaction [the compound results in increased expression of PTGS2 mRNA] (PMID 21251947)
- the compound inhibits the reaction [Carbon Tetrachloride results in increased expression of PTGS2 protein] (PMID 27590029)
- Rolipram affects the reaction [the compound results in increased activity of RAP1A protein] (PMID 10908723)
- Rolipram affects the reaction [the compound results in increased activity of RAP1B protein] (PMID 10908723)
- the compound inhibits the reaction [Carbon Tetrachloride results in increased expression of RELA protein] (PMID 27590029)
- the compound inhibits the reaction [Morphine results in increased phosphorylation of RELA protein] (PMID 22258905)
- [Tetradecanoylphorbol Acetate co-treated with the compound] results in increased expression of RNF4 mRNA (PMID 14749358)
- the compound promotes the reaction [Dexamethasone results in increased expression of SELENOP mRNA] (PMID 18972406)
- [the compound results in increased abundance of Cyclic AMP] which results in increased expression of SLC2A5 protein (PMID 8037665)
- [[the compound results in increased abundance of Cyclic AMP] which results in increased expression of SLC2A5 protein] which results in increased uptake of Fructose (PMID 8037665)
- the compound results in increased expression of and results in decreased degradation of SLC2A5 mRNA (PMID 8037665)
- the compound inhibits the reaction [Carbon Tetrachloride results in increased expression of SMO mRNA] (PMID 27590029)
- N-(2-(4-bromocinnamylamino)ethyl)-5-isoquinolinesulfonamide inhibits the reaction [the compound affects the splicing of SNAP25 exon] (PMID 22684629)
- [Atrazine co-treated with the compound] results in increased expression of STAR mRNA (PMID 25253736)
- the compound promotes the reaction [Capsaicin results in increased secretion of TAC1 protein] (PMID 15750287)
- HU 211 inhibits the reaction [the compound promotes the reaction [Capsaicin results in increased secretion of TAC1 protein]] (PMID 15750287)
- the compound inhibits the reaction [Carbon Tetrachloride results in increased expression of TGFB1 protein] (PMID 27590029)
- 3-(2-hydroxy-4-(1,1-dimethylheptyl)phenyl)-4-(3-hydroxypropyl)cyclohexanol inhibits the reaction [the compound results in increased expression of TH mRNA] (PMID 18992715)
- bisindolylmaleimide I inhibits the reaction [the compound results in increased expression of TH mRNA] (PMID 18992715)
- HU 211 inhibits the reaction [the compound results in increased expression of TH mRNA] (PMID 18992715)
- KT 5720 inhibits the reaction [the compound results in increased expression of TH mRNA] (PMID 18992715)
- N-(2-(4-bromocinnamylamino)ethyl)-5-isoquinolinesulfonamide inhibits the reaction [the compound results in increased expression of TH mRNA] (PMID 18992715)
- the compound inhibits the reaction [mono-(2-ethylhexyl)phthalate results in decreased expression of TIMP2 protein] (PMID 21832167)
- the compound inhibits the reaction [Carbon Tetrachloride results in increased expression of TNF protein] (PMID 27590029)
- the compound inhibits the reaction [Dopamine inhibits the reaction [lipopolysaccharide, E. coli O26-B6 results in increased secretion of TNF protein]] (PMID 15081246)
- the compound inhibits the reaction [lipopolysaccharide, E. coli O26-B6 results in increased expression of TNF protein] (PMID 12509806)
- the compound inhibits the reaction [Lipopolysaccharides results in increased secretion of TNF protein] (PMID 21803157)
- the compound promotes the reaction [Capsaicin results in increased activity of TRPV1] (PMID 12886029)

Effects on cell and tissue processes:
- the compound inhibits the reaction [mancozeb results in decreased 3beta-hydroxysteroid dehydrogenase activity], in Testis (PMID 29283200)
- the compound results in increased 3beta-hydroxysteroid dehydrogenase activity, in Testis (PMID 29283200)
- [the compound co-treated with Guanylyl Imidodiphosphate] results in increased activation of adenylate cyclase activity, in Cerebral Cortex, Cell Membrane (PMID 1653373)
- the compound results in increased activation of adenylate cyclase activity, in Heart Ventricles (PMID 8763401)
- the compound results in increased activation of adenylate cyclase activity, in Embryo, Mammalian, Aorta, Thoracic, Muscle, Smooth, Vascular, Cell Line (PMID 18441196, 19252090)
- diphenyleneiodonium inhibits the reaction [Glucose inhibits the reaction [Guanosine 5'-O-(3-Thiotriphosphate) inhibits the reaction [the compound results in increased activation of adenylate cyclase activity]]], in Embryo, Mammalian, Aorta, Thoracic, Muscle, Smooth, Vascular, Cell Line (PMID 18441196)
- diphenyleneiodonium inhibits the reaction [Glucose promotes the reaction [the compound results in increased activation of adenylate cyclase activity]], in Embryo, Mammalian, Aorta, Thoracic, Muscle, Smooth, Vascular, Cell Line (PMID 18441196)
- Glucose inhibits the reaction [Guanosine 5'-O-(3-Thiotriphosphate) inhibits the reaction [the compound results in increased activation of adenylate cyclase activity]], in Embryo, Mammalian, Aorta, Thoracic, Muscle, Smooth, Vascular, Cell Line (PMID 18441196)
- Glucose promotes the reaction [the compound results in increased activation of adenylate cyclase activity], in Embryo, Mammalian, Aorta, Thoracic, Muscle, Smooth, Vascular, Cell Line (PMID 18441196)
- Guanosine 5'-O-(3-Thiotriphosphate) inhibits the reaction [the compound results in increased activation of adenylate cyclase activity], in Embryo, Mammalian, Aorta, Thoracic, Muscle, Smooth, Vascular, Cell Line (PMID 18441196, 19252090)
- S-Nitroso-N-Acetylpenicillamine inhibits the reaction [Guanosine 5'-O-(3-Thiotriphosphate) inhibits the reaction [the compound results in increased activation of adenylate cyclase activity]], in Embryo, Mammalian, Aorta, Thoracic, Muscle, Smooth, Vascular, Cell Line (PMID 19252090)
- [Atrazine co-treated with the compound] results in increased activation of protein kinase B activity, in Granulosa Cells, Cells, Cultured (PMID 25253736)
- [the compound co-treated with Rolipram co-treated with Picrotoxin] results in increased activation of protein kinase B activity, in Hippocampus (PMID 35137321)

Compound: Colforsin (MeSH D005576)
